Organism: Corynebacterium kroppenstedtii DSM 44385
Source: RegPrecise 3
Regulator type: Transcription factor
Regulation mode: repressor
Size: 4 genes in 2 operons
Method: comparative genomics reconstruction; positions are relative to the first gene's start codon

Regulated operons:
Operon bioA-bioD
  Site: ACTGAACACTGTTCAGT at -29 (score 5.8)
  bioA (ckrop_0861): Adenosylmethionine-8-amino-7-oxononanoate aminotransferase (EC 2.6.1.62)
  bioD (ckrop_0862): Dethiobiotin synthetase (EC 6.3.3.3)
Operon bioB-cg0096
  Site: ATTGAACAGTGTTCAGG at -87 (score 6)
  bioB (ckrop_0784): Biotin synthase (EC 2.8.1.6)
  cg0096 (ckrop_0785): conserved hypothetical protein

Regulon: BioQ regulon
Biological process: Biotin biosynthesis
Effector: Biotin
Regulator family: TetR
Regulator locus tag: ckrop_0781
Regulog: BioQ - Corynebacteriaceae
